Regulator: ZBTB14 (zinc finger and BTB domain containing 14)
Species: Homo sapiens
Database: CollecTRI2
Regulator class: DNA-binding transcription factor
Content: signed links from curated resources and from text mining of abstracts (ExTRI2); counts in brackets are statements of an increase or a decrease

Activated targets (3):
- FHL2 (four and a half LIM domains 2): ExTRI2, TRRUST; PMID 21540083
- ATR (ATR checkpoint kinase): ExTRI2 (2 up, 0 down); PMID 31757956
- TESC (tescalcin): NTNU Curated; PMID 20540995

Repressed targets (8):
- ACTB (actin beta): ExTRI2, GEREDB (0 up, 2 down); PMID 9092617
- FMR1 (fragile X messenger ribonucleoprotein 1): ExTRI2 (0 up, 2 down); PMID 17714511
- MYC (MYC proto-oncogene, bHLH transcription factor): GOA, SIGNOR, NTNU Curated (0 up, 5 down); PMID 8367294, 10080939, 10936031
- LIF (LIF interleukin 6 family cytokine): ExTRI2; PMID 29688769
- IL6 (interleukin 6): ExTRI2; PMID 29688769
- SLC6A3 (solute carrier family 6 member 3): TFactS, GEREDB (1 up, 1 down); PMID 20100814, 14706637
- MIR320A (microRNA 320a): ExTRI2; PMID 33294796
- RPL32 (ribosomal protein L32): ExTRI2, NTNU Curated (0 up, 3 down); PMID 16805315, 17714511

Targets with no sign in the literature, given a negative sign by the database's default rules (1):
- TCOF1 (treacle ribosome biogenesis factor 1): ExTRI2; PMID 18771418
